# alpha-Aminopropiononitrile
KEGG compound C05714

[Properties]
Formula: C3H6N2
Exact mass: 70.0531
Mol weight: 70.09

[Reactions]
Hydrogen cyanide + Acetaldehyde + Ammonia <=> alpha-Aminopropiononitrile + H2O (R01410)
alpha-Aminopropiononitrile + 2 H2O <=> Alanine + Ammonia (R03542, EC 3.5.5.1)

[Pathways]
Cyanoamino acid metabolism (map00460)
Metabolic pathways (map01100)

[Cross-references]
PubChem: 8021
ChEBI: 27959
J-GLOBAL: J27.747I
